Organism: Azotobacter vinelandii AvOP
Source: RegPrecise 3
Regulator type: Transcription factor
Regulation mode: activator
Size: 3 genes in 1 operons
Method: comparative genomics reconstruction; positions are relative to the first gene's start codon

Regulated operons:
Operon gcvP-sdaA-gcvT
  Sites: TCGTAACGATTTCGAAACAA at -250 (score 5.3); CCGTAACGATTTCGTTCCGA at -180 (score 5.7)
  gcvP (Avin_26020): Glycine dehydrogenase [decarboxylating] (glycine cleavage system P protein) (EC 1.4.4.2)
  sdaA (Avin_26040): L-serine dehydratase (EC 4.3.1.17)
  gcvT (Avin_26050): Aminomethyltransferase (glycine cleavage system T protein) (EC 2.1.2.10)

Regulon: GcvR regulon
Biological process: Glycine metabolism
Effector: Glycine
Regulator family: TyrR
Regulator locus tag: Avin_25940
Regulog: GcvR - Pseudomonadales
